A compound

[Properties]
- Formula: C18H22O3
- Exact mass: 286.1569
- Mol weight: 286.3655

This compound is Estrololactone.
KEGG compound C14496
Also called: 3-Hydroxy-D-homo-17a-oxaestra-1,3,5(10)-trien-17-one

[Cross-references]
- CAS: 604-82-0
- PubChem: 17395496
- ChEBI: 34747
- NIKKAJI: J1.399.968F
